Organism: Synechococcus sp. (strain CC9605)

Sub-pathway: (R)-pantoate from 3-methyl-2-oxobutanoate
Step 1 of 2: 3-methyl-2-oxobutanoate hydroxymethyltransferase, gene panB (Syncc9605_0845), UniProt Q3ALB9, EC 2.1.2.11
  (6R)-5,10-methylene-5,6,7,8-tetrahydrofolate + 3-methyl-2-oxobutanoate + H2O = 2-dehydropantoate + (6S)-5,6,7,8-tetrahydrofolate [RHEA:11824]
  Cofactors: Mg(2+)
  Location: Cytoplasm
  Function: Catalyzes the reversible reaction in which hydroxymethyl group from 5,10-methylenetetrahydrofolate is transferred onto alpha-ketoisovalerate to form ketopantoate.
  Evidence for the pathway: by sequence model

Sub-pathway: (R)-pantothenate from (R)-pantoate and beta-alanine
Step 1 of 1: Bifunctional pantoate ligase/cytidylate kinase, gene panC/cmk (Syncc9605_0416), UniProt Q3AMJ0, EC 6.3.2.1, 2.7.4.25
  (R)-pantoate + beta-alanine + ATP = (R)-pantothenate + AMP + diphosphate + H(+) [RHEA:10912]
  CMP + ATP = CDP + ADP [RHEA:11600]
  dCMP + ATP = dCDP + ADP [RHEA:25094]
  Location: Cytoplasm
  Function: Catalyzes the condensation of pantoate with beta-alanine in an ATP-dependent reaction via a pantoyl-adenylate intermediate.
  Function: Catalyzes the transfer of a phosphate group from ATP to either CMP or dCMP to form CDP or dCDP and ADP, respectively.
  Evidence for the pathway: by sequence model

Pathway: (R)-pantothenate biosynthesis (cofactor biosynthesis) in Synechococcus sp. (strain CC9605).
